Reaction: S-adenosyl-L-methionine:glycine N-methyltransferase [N,N-dimethylglycine-forming]
KEGG reaction R10060

Equation
2 S-Adenosyl-L-methionine + Glycine <=> 2 S-Adenosyl-L-homocysteine + N,N-Dimethylglycine

Compounds
S-Adenosyl-L-methionine (C00019, C15H22N6O5S)
S-Adenosyl-L-homocysteine (C00021, C14H20N6O5S)
Glycine (C00037, C2H5NO2)
N,N-Dimethylglycine (C01026, C4H9NO2)

Substrate-product pairs
S-Adenosyl-L-methionine / S-Adenosyl-L-homocysteine (RC00003)
Glycine / N,N-Dimethylglycine (RC03038)

Pathways
Glycine, serine and threonine metabolism (map00260)
Metabolic pathways (map01100)

Enzymes
glycine/sarcosine N-methyltransferase (EC 2.1.1.156)

Orthologs
glycine/sarcosine N-methyltransferase (gsmt, K18896)
glycine/sarcosine/dimethylglycine N-methyltransferase (gsmt-sdmt, K24071)

Cross-references
RHEA: 32466
